Activation of the Beta2-AR with isoproterenol increases cAMP which then activates PKA
Regulation of cAMP by Phosphodiesterases in Erythrocytes. Shaquria P. Adderley, et al. Pharmacol Rep. ;62(3):475-482. PMC2922877, F1

Activation of the β 2AR with isoproterenol increases cAMP which then activates PKA. PKA then phosphorylates and activates CFTR which controls the activity of an ATP conduit in the erythrocyte membrane. Increases in cAMP associated with activation of the β 2AR are regulated by the activities of both PDE2 and PDE4. Similarly, activation of the IPR by iloprost results in increases in cAMP which activate ATP release from the erythrocyte. However, in the case of the IPR signaling pathway, increases in cAMP are regulated by the activity of PDE3.Abbreviations: β 2AR = β 2 adrenergic receptor; Gs = the heterotrimeric G protein, Gs; α, β and γ = G protein subunits, PDE = phosphodiesterase; ATP = adenosine triphosphate; cAMP = cyclic adenosine monophosphate, AMP = adenosine monophosphate; AC = adenylyl cyclase; PKA = protein kinase A; CFTR = cystic fibrosis transmembrane conductance regulator; ? = unknown ATP conduit; + = activation; IPR = prostacyclin receptor.
